SynGO synapse annotation of Glra3
GO-CAM causal activity model. Organism: Mus musculus.
Rationale: Presynaptic localisation of Glycine alpha 3 subunit, based on reduced facilitation by forskolin of mIPSC-frequency in GLRA3 KO mice. 8/9/2017 Pim - Important to note here is that the basal glycinergic transmission (amplitude) in not negatively affected in KO animals. There are even larger mIPSC-amplitude in Glra3 -/- mice at P15-21. This shows that the GLRA3 is not present in the postsynapse mediating the postsynaptic currents. In contrast, forscolin is shown affect IPSC freq (increased SV release) via GLRA3. - Based on the known transmembrane topology of the protein, the "integral component of ... membrane" term was chosen. Experimental description: p.2: GlyRa3-deficient mice (Harvey et al., 2004) were obtained from a colony that was crossbred with a transgenic line (GlyT2-EGFP) that expresses the Green fluorescent protein (EGFP) under the control of the glycine transporter 2 (GlyT2) (Zeilhofer et al., 2005). Homozygous GlyRa3-deficient mice that express EGFP are fertile. They were maintained as homozygous breeding pairs (Glra3 /) and served as experimental animals. In all experiments, GlyT2-EGFP (Glra3 +/+) mice served as controls. -- Highlighted 07 Aug 2017

Annotated activities:
1. activity of Glra3 [knockout, patch-clamp recording: PMID 26851771]
   occurs in: presynaptic membrane (part of glycinergic synapse (part of brainstem)) [PMID 26851771]

Gene products: Glra3